# Squalene synthase (gene FDFT1, UniProt P37268, HMDBP00260, locus 8p23.1-p22); also called FPP:FPP farnesyltransferase, Farnesyl-diphosphate farnesyltransferase, SQS, SS

Organism: Homo sapiens
EC: 2.5.1.21
Location: Endoplasmic reticulum membrane; Multi-pass membrane protein
General function: Involved in transferase activity
Domains: SQS_PSY (PF00494)

## Reactions
reaction R00702 (experimental data)
reaction R02872 (experimental data)
reaction R06223 (experimental data)

## Pathways
Alendronate Action Pathway (SMP00095); Atorvastatin Action Pathway (SMP00131); Cerivastatin Action Pathway (SMP00111); CHILD Syndrome (SMP00387); Cholesteryl ester storage disease (SMP00508); Chondrodysplasia Punctata II, X Linked Dominant (CDPX2) (SMP00388); Desmosterolosis (SMP00386); Fluvastatin Action Pathway (SMP00119); Hyper-IgD syndrome (SMP00509); Hypercholesterolemia (SMP00209); Ibandronate Action Pathway (SMP00079); lanosterol biosynthesis; Lovastatin Action Pathway (SMP00099); Lysosomal Acid Lipase Deficiency (Wolman Disease) (SMP00319); Mevalonic aciduria (SMP00510); Pamidronate Action Pathway (SMP00117); Pravastatin Action Pathway (SMP00089); Risedronate Action Pathway (SMP00112); Rosuvastatin Action Pathway (SMP00092); Simvastatin Action Pathway (SMP00082); Smith-Lemli-Opitz Syndrome (SLOS) (SMP00389); Steroid Biosynthesis (SMP00023); Wolman disease (SMP00511); Zoledronate Action Pathway (SMP00107)

## Associated metabolites
Farnesyl pyrophosphate; Presqualene diphosphate; Squalene; Magnesium; NAD; NADP; NADPH; Pyrophosphate; Phosphate; Hydrogen Ion

## Gene Ontology
Biological process: cellular lipid metabolic process; cholesterol biosynthetic process; isoprenoid biosynthetic process; farnesyl diphosphate metabolic process
Cellular component: endoplasmic reticulum membrane; integral to membrane
Component: cell part; integral to membrane; intrinsic to membrane; membrane part
Function: prenyltransferase activity; farnesyltranstransferase activity; farnesyl-diphosphate farnesyltransferase activity; catalytic activity; transferase activity; transferase activity, transferring alkyl or aryl (other than methyl) groups
Molecular function: squalene synthase activity; farnesyl-diphosphate farnesyltransferase activity; oxidoreductase activity
Process: metabolic process; lipid metabolic process; lipid biosynthetic process; biosynthetic process; primary metabolic process

## References
PMID 15489334, PMID 8474436, PMID 7685352, PMID 8294001, PMID 7864626, PMID 10896663, PMID 18350552